Possible Homo sapiens genes, matched automatically to the figure's text: CD44, GAB1, MDM2, KEAP1, HMOX1, FTH1, NQO1

Caption: a CD44v6 is able to increase the resistance of CRC cells to apoptosis. Furthermore, iASPP binds to p53 together with Mdm2 to limit the translocation of p53 into the nucleus to initiate translocation of apoptosis-related genes, such as NOXA and PUMA. Hence, p53-dependent apoptosis is prohibited (see ref. ) (blue line). Notably, although the C terminus of CD44v6 molecule contains a motif for iASPP binding, the biological effect of this binding remains unclear (denoted by the black question mark). In addition, CD44v6 maintains cell survival by competitively blocking the binding between Fas and their ligands (FasL), because the proximal membrane region encoded by the exon 6 variant provides a platform for Fas binding, which prevents caspase activation to limit cell apoptosis (see ref. ) (pink line). b CD44v6 is able to promote proliferation among CRC cells. Thus, the interaction between HA and CD44v6 is able to stabilize the cysteine-glutamate exchanger on the cell membrane to increase the cytoplasmic level of cysteine, which then results in a high production of GSH. Therefore, GSH is able to suppress ROS (see ref. ), protecting CRC cells against ROS-induced cell injury (orange line). In addition, iASPP clears intracellular ROS by binding with Keap1, thus enabling Nrf2 to be stabilized. Nrf2 will then translocate into the nucleus to initiate transcription of genes functioning in promoting cell expansion (see ref. ) (blue line). c CD44v6 induces chemoresistance by increasing MDR gene expression and MDR activity. In this process, the HA-CD44v6 interaction is able to recruit the PI3K protein to the cytoplasmic domain of the CD44v6 molecule through the GAB1 protein (see ref. ). By using this action, the PI3K/Akt signaling pathway is thereby activated. Furthermore, the genes encoding MDR and the enzyme engaging in the biosynthesis of HA are targets of the PI3K/Akt signaling pathway. MDR is known to pump intracellular toxins to the outside environment, thus protecting CRC cells against chemical agent-induced death. Moreover, by using the increased production of HA, the above process will be strengthened. d CD44v6 is able to induce chemoresistance by increasing autophagy. The activated CD44v6 will enhance the phosphorylation of both Akt and Erk under cytotoxic stress (see ref. ). Furthermore, the activation of PI3K/Akt pathway suppresses the rapamycin kinase, which always acts as a negative regulator of autophagy activity (yellow line). Moreover, the activated MAPK/ERK signaling pathway also plays an important role in autophagosome induction (see ref. ) (red line), which then acts on TGFβ/Smad signaling pathway to drive EMT (green line)
Paper: CD44v6 engages in colorectal cancer progression. Lixin Ma, et al. Cell Death Dis. 2019 Jan;10(1):30. PMC6328617, F4
Pathway figure: CD44v6 engages in colorectal cancer progression
